Reaction pattern (SMIRKS) and its reactant and product patterns
[#6:5]-1-[#6:6]-[c:7]2[c:9][c:10][c:11][c:12][c:8]2-[#6:1]([H])=[#6:2]([H])-1
[#8]-[#6:2]([H])-1-[#6:5]-[#6:6]-[c:7]2[c:9][c:10][c:11][c:12][c:8]2-[#6:1]([H])-1-[#8]

Rule vic-Dihydronaphthalene derivative > vic-Dihydroxytetrahydronaphthalene derivative: [#6:5]-1-[#6:6]-[c:7]2[c:9][c:10][c:11][c:12][c:8]2-[#6:1]([H])=[#6:2]([H])-1>>[#8]-[#6:2]([H])-1-[#6:5]-[#6:6]-[c:7]2[c:9][c:10][c:11][c:12][c:8]2-[#6:1]([H])-1-[#8]